e-
KEGG compound C05359
Also called: Electron

Reactions
* 16 ATP + 16 H2O + 8 Reduced ferredoxin <=> 8 e- + 16 Orthophosphate + 16 ADP + 8 Oxidized ferredoxin (R00002, EC 1.18.6.1)
* 2 e- + 2 H+ <=> Hydrogen (R00067, EC 1.18.6.1)
* Hydrazine + 2 e- + 2 H+ <=> 2 Ammonia (R00153, EC 1.18.6.1)
* Dethiobiotin + Sulfur donor + 2 S-Adenosyl-L-methionine + 2 e- + 2 H+ <=> Biotin + 2 L-Methionine + 2 5'-Deoxyadenosine (R01078, EC 2.8.1.6)
* Nitrogen + 2 e- + 2 H+ <=> Diimine (R02802, EC 1.18.6.1)
* Diimine + 2 e- + 2 H+ <=> Hydrazine (R04782, EC 1.18.6.1)
* 1-Chloro-2,2-bis(4'-chlorophenyl)ethylene + 2 H+ + 2 e- <=> 1-Chloro-2,2-bis(4'-chlorophenyl)ethane (R05398, EC 1.3.-.-)
* Hydroquinone + Nitrite + 7 H+ + 6 e- <=> 4-Hydroxyaniline + 3 H2O (R05482)
* 2,4-Dichlorophenoxyacetate + H+ + 2 e- <=> 4-Chlorophenoxyacetate + Cl- (R05505, EC 1.97.1.-)
* 1-Formyl-2-indanone + H2O <=> 2-Indanone + CO2 + 2 H+ + 2 e- (R05545)
* alpha-Pinene + Oxygen + 2 H+ + 2 e- <=> Pinocarveol + H2O (R06404, EC 1.14.-.-)
* Anthracene + Oxygen + 2 H+ + 2 e- <=> Anthracene-9,10-dihydrodiol (R07687, EC 1.14.-.-)
* N-Acetyldemethylphosphinothricin + Methylcobalamin + S-Adenosyl-L-methionine + H+ + e- <=> N-Acetylphosphinothricin + Cob(II)alamin + 5'-Deoxyadenosine + L-Methionine (R08873, EC 2.1.1.326)
* N-Acetyldemethylphosphinothricin tripeptide + Methylcobalamin + S-Adenosyl-L-methionine + H+ + e- <=> N-Acetylbialaphos + Cob(II)alamin + 5'-Deoxyadenosine + L-Methionine (R08875, EC 2.1.1.326)
* Tetrathionate + 2 e- <=> 2 Thiosulfate (R10150)
* Gentamicin A + Methylcobalamin + S-Adenosyl-L-methionine + H+ + e- <=> Gentamicin X2 + Cob(II)alamin + 5'-Deoxyadenosine + L-Methionine (R11293, EC 2.1.1.-)
* 2 Ubiquinol <=> 2 Ubiquinone + 4 H+ + 4 e- (R11885, EC 7.1.1.7)
* Oxygen + 4 H+ + 4 e- <=> 2 H2O (R11886, EC 7.1.1.7)
* 5-Methoxy-2-methyl-3-(all-trans-polyprenyl)benzene-1,4-diol <=> 2-Polyprenyl-3-methyl-6-methoxy-1,4-benzoquinone + 2 H+ + 2 e- (R13456)

Cross-references
* PubChem: 7736
